Organisms with evidence: Escherichia coli str. K-12 substr. MG1655, Pseudomonas aeruginosa, Saccharomyces cerevisiae, Arabidopsis thaliana, Homo sapiens, Bacillus subtilis subsp. subtilis str. 168, Vibrio cholerae, Streptococcus pneumoniae, Brassica napus, Mycobacterium tuberculosis H37Rv, Chloroflexus aurantiacus, Acidianus brierleyi, Metallosphaera sedula, Enterococcus faecalis, Helicobacter pylori 26695, Pseudomonas aeruginosa PAO1, Lathyrus oleraceus
Source: MetaCyc
The source copy stores no step order; order and directions below are inferred from shared metabolites.

Steps:
1. a 3-oxoacyl-[acp] + NADPH + H+ => a (3R)-3-hydroxyacyl-[acyl-carrier protein] + NADP+ (EC 1.1.1.100)
   enzyme: 3-oxoacyl-[ACP] reductase [Escherichia coli], encoded by fabG (b1093); located in cytosol
   enzyme: NADPH-dependent β-ketoacyl reductase [Pseudomonas aeruginosa], encoded by rhlG (PA3387)
   enzyme: 3-oxoacyl-[acyl-carrier-protein] reductase [Saccharomyces cerevisiae], encoded by OAR1 (YKL055C)
   enzyme: (3R)-3-hydroxyacyl-[acyl-carrier protein]:NADP+ oxidoreductase [Arabidopsis thaliana], encoded by AT1G24360 (At1g24360); located in chloroplast stroma
   follows step 5
2. a (3R)-3-hydroxyacyl-[acyl-carrier protein] => a trans-2-enoyl-[acyl-carrier protein] + H2O (EC 4.2.1.59)
   enzyme: 3-hydroxyacyl-[acp] dehydratase [Escherichia coli], encoded by fabA (b0954); inhibited by 3-decynoyl-N-acetylcysteamine; located in cytosol
   enzyme: (R)3-hydroxyacyl-[acp]-[acyl-carrier protein]hydro-lyase (trans-Δ2-enoyl-[acyl-carrier-protein]-forming), gene not recorded (protein 3-hydroxyacyl-ACP dehydrase monomer)
   enzyme: (3R)-3-hydroxyacyl-[acyl-carrier protein] dehydratase [Escherichia coli], encoded by fabZ (b0180); located in cytosol
   enzyme: (3R)-3-hydroxyacyl-[acyl-carrier-protein] dehydratase [Saccharomyces cerevisiae], encoded by HTD2 (YHR067W); located in mitochondrion
   enzyme: (3R)-3-hydroxyacyl-[acp] dehydratase [Homo sapiens], encoded by HTD2 (P86397); located in mitochondrion, nucleolus
3. NADPH + a trans-2-enoyl-[acyl-carrier protein] + H+ => a 2,3,4-saturated fatty acyl-[acp] + NADP+ (EC 1.3.1.10, 1.3.1.104, 1.3.1.39)
   enzyme: enoyl-[acyl-carrier-protein] reductase [Escherichia coli], encoded by fabI (b1288); inhibited by palmitoyl-CoA; located in cytosol
   enzyme: enoyl-[acyl-carrier-protein] reductase [Saccharomyces cerevisiae], encoded by ETR1 (YBR026C)
   enzyme: 2,3,4-saturated-fatty-acid-[acp] reductase [Bacillus subtilis], encoded by fabL (BSU08650)
4. a trans-2-enoyl-[acyl-carrier protein] + NADH + H+ => a 2,3,4-saturated fatty acyl-[acp] + NAD+ (EC 1.3.1.9)
   enzyme: enoyl-[acyl-carrier-protein] reductase (NADH) [Vibrio cholerae], encoded by fabV (B1P0R8)
   enzyme: enoyl-[acyl-carrier-protein] reductase (NADH) [Streptococcus pneumoniae], encoded by fabK (Q9FBC5); cofactors: FMN; activated by ammonium; inhibited by AG205, atromentin, leucomelone
   enzyme: 2,3,4-saturated fatty acyl-[acp]:NAD+ oxidoreductase [Escherichia coli], encoded by fabI (b1288); activated by N-ethylmaleimide; inhibited by triclosan (irreversible), a diazaborine (noncompetitive), iodoacetate, p-hydroxymercuribenzoate, an acyl-[acyl-carrier protein]; located in cytosol
   enzyme: enoyl-[acyl-carrier-protein] reductase (NADH) [Streptococcus pneumoniae], encoded by fabK (Q9FBC5); cofactors: FMN; activated by ammonium
   enzyme: 2,3,4-saturated-fatty-acid-[acp] reductase [Brassica napus], encoded by enrA1 (Q93X66)
   follows step 2
5. a 2,3,4-saturated fatty acyl-[acp] + a malonyl-[acp] + H+ => a 3-oxoacyl-[acp] + CO2 + a soluble [acyl-carrier protein] (EC 2.3.1.179, 2.3.1.41)
   enzyme: β-ketoacyl-ACP synthase [Escherichia coli], encoded by fabB (b2323); inhibited by iodoacetamide, cerulenin, a soluble [acyl-carrier protein], thiolactomycin; located in cytosol
   enzyme: β-ketoacyl-ACP synthase [Escherichia coli], encoded by fabF (b1095); inhibited by thiolactomycin, cerulenin, platensimycin; located in cytosol
   enzyme: 2,3,4-saturated fatty acyl-[acp]:malonyl-[acyl-carrier protein] C-acyltransferase (decarboxylating) [Arabidopsis thaliana], encoded by KASI (At5g46290)
   follows step 9, 3
6. coenzyme A + an acetyl-[acp] <=> acetyl-CoA + a soluble [acyl-carrier protein] (EC 2.3.1.38)
   enzyme: acetyl-CoA:ACP transacylase [Escherichia coli], encoded by fabH (b1091); inhibited by pantetheine (competitive), thiolactomycin, coenzyme A (competitive), iodoacetamide, N-ethylmaleimide; located in cytosol
7. acetyl-CoA + a [carboxyl-carrier protein dimer]-N6-carboxybiotinyl-L-lysine => malonyl-CoA + a [biotin carboxyl-carrier-protein dimer]-N6-biotinyl-L-lysine (EC 2.1.3.15)
   enzyme: acetyl-CoA carboxylase [Arabidopsis thaliana], encoded by ACCD (AtCg00500) + CAC3 (At2g38040); located in chloroplast
   enzyme: biotin carboxylase [Homo sapiens], encoded by ACC2 (O00763); located in membrane, mitochondrion, nucleus, cytoplasm
   enzyme: acetyl/propionyl-coa carboxylase alpha chain [Mycobacterium tuberculosis], encoded by accD6 (Rv2247) + accA3 (Rv3285)
   enzyme: acetyl-CoA carboxyltransferase [Chloroflexus aurantiacus], encoded by accD (Caur_1648) + accA (A9WBQ8)
   enzyme: acetyl-CoA carboxylase [Homo sapiens], encoded by ACC1 (Q13085); located in cytoskeleton, cytosol, mitochondrion, cytoplasm, nucleolus
   enzyme: acetyl CoA carboxytransferase [Acidianus brierleyi], encoded by accB (Q877I4) + accC (Q877I5) + pccB (Q877I3); activated by Mg2+ (allosteric); inhibited by (R)-methylmalonyl-CoA, succinyl-CoA, coenzyme A, malonyl-CoA
   enzyme: acetyl-CoA carboxyltransferase [Escherichia coli], encoded by accA (b0185) + accD (b2316); inhibited by dethiobiotin (noncompetitive), an acyl-[acyl-carrier protein], moiramide B (competitive), a pyrrolidine dione; located in cytosol
   enzyme: acetyl-CoA carboxytransferase [Metallosphaera sedula], encoded by Msed_1375 (A4YGI1) + Msed_0148 (A4YD23) + Msed_0147 (A4YD22)
8. an acetyl-[acp] + a malonyl-[acp] + H+ => a soluble [acyl-carrier protein] + an acetoacetyl-[acp] + CO2 (EC 2.3.1.41, 2.3.1.179)
   enzyme: acetoacetyl-[acyl-carrier-protein] synthase [Saccharomyces cerevisiae], encoded by CEM1 (YER061C)
   enzyme: acetoacetyl-[acp] synthase [Escherichia coli], encoded by fabB (b2323); inhibited by iodoacetamide, thiolactomycin, cerulenin; located in cytosol
   enzyme: acetoacetyl-[acp] synthase [Escherichia coli], encoded by fabF (b1095); inhibited by cerulenin, thiolactomycin; located in cytosol
   enzyme: acetoacetyl-[acp] synthase [Homo sapiens], encoded by OXSM (Q9NWU1); located in cytosol, mitochondrion
   follows step 9
9. malonyl-CoA + a soluble [acyl-carrier protein] => coenzyme A + a malonyl-[acp] (EC 2.3.1.39)
   enzyme: malonyl CoA-acyl carrier protein transacylase [Homo sapiens], encoded by MCAT (Q8IVS2); located in mitochondrion, membrane
   enzyme: malonyl CoA-acyl carrier protein transacylase, mitochondrial [Saccharomyces cerevisiae], encoded by MCT1 (YOR221C)
   enzyme: [acyl-carrier protein] S-malonyltransferase, gene not recorded
   enzyme: malonyl-CoA:ACP transacylase, gene not recorded
   enzyme: [acyl-carrier-protein] S-malonyltransferase [Escherichia coli], encoded by fabD (b1092); inhibited by coenzyme A (competitive), p-chloromercuribenzoate, a malonyl-[acp] (competitive), iodoacetamide, acetyl-CoA (competitive), N-ethylmaleimide; located in cytosol
   enzyme: [acyl-carrier-protein] S-malonyltransferase, encoded by mmpC (Q8RL73)
   enzyme: [acyl-carrier-protein] S-malonyltransferase [Brassica napus], encoded by Fab D
   enzyme: [acyl-carrier-protein] S-malonyltransferase [Mycobacterium tuberculosis], encoded by fabD
   follows step 12, 7, 6, 5
10. a (3R)-3-hydroxydecanoyl-[acp] => a (2E)-dec-2-enoyl-[acp] + H2O (EC 4.2.1.59)
   enzyme: (R)-3-hydroxydecanoyl-[acp] dehydratase [Mycobacterium tuberculosis], encoded by fas (P95029)
   enzyme: (3R)-3-hydroxydecanoyl-[acyl-carrier protein] dehydratase [Escherichia coli], encoded by fabZ (b0180); located in cytosol
   enzyme: 3-hydroxydecanoyl-[acp] dehydrase [Escherichia coli], encoded by fabA (b0954); located in cytosol
   enzyme: (3R)-3-hydroxydecanoyl-[acp] dehydratase [Homo sapiens], encoded by HTD2 (P86397); located in mitochondrion, nucleolus
   enzyme: (3R)-3-hydroxydecanoyl-[acp] dehydratase [Enterococcus faecalis], encoded by fabN (EF_0284)
11. a (2E)-dec-2-enoyl-[acp] <=> a (3Z)-dec-3-enoyl-[acp] (EC 5.3.3.14)
   enzyme: trans-2-decenoyl-[acyl-carrier protein] isomerase [Helicobacter pylori], encoded by fabX (O25465); cofactors: FMN
   enzyme: trans-2-decenoyl-ACP isomerase [Escherichia coli], encoded by fabA (b0954); located in cytosol
   enzyme: trans-2-decenoyl-[acyl-carrier-protein] isomerase [Streptococcus pneumoniae], encoded by fabM (spr0375)
   enzyme: (2E)-dec-2-enoyl-[acp] isomerase [Enterococcus faecalis], encoded by fabN (EF_0284)
12. a (3Z)-dec-3-enoyl-[acp] + a malonyl-[acp] + H+ => a (5Z)-3-oxododec-5-enoyl-[acp] + a soluble [acyl-carrier protein] + CO2 (EC 2.3.1.179, 2.3.1.41)
   enzyme: (5Z)-3-oxo-dodec-5-enoyl-[acp] synthase [Enterococcus faecalis], encoded by fabO (Q820V4)
   enzyme: (5Z)-3-oxo-dodec-5-enoyl-[acp] synthase [Helicobacter pylori], encoded by fabF (O25284)
   enzyme: β-keto-cis-Δ5-dodecenoyl-[acp] synthase [Escherichia coli], encoded by fabB (b2323); located in cytosol
   follows step 9
13. a (5Z)-3-oxododec-5-enoyl-[acp] + NADPH + H+ => a (3R,5Z)-3-hydroxydodec-5-enoyl-[acp] + NADP+ (EC 1.1.1.100)
   enzyme: 3-oxo-cis-Δ5-dodecenoyl-[acp] reductase [Escherichia coli], encoded by fabG (b1093); located in cytosol
14. a (3R,5Z)-3-hydroxydodec-5-enoyl-[acp] => H2O + a (2E,5Z)-dodeca-3,5-dienoyl-[acp] (EC 4.2.1.59)
   enzyme: 3-hydroxy cis Δ5-dodecenoyl-[acp] dehydratase [Escherichia coli], encoded by fabZ (b0180); located in cytosol
15. a (2E,5Z)-dodeca-3,5-dienoyl-[acp] + NADH + H+ => NAD+ + a (5Z)-dodec-5-enoyl-[acp] (EC 1.3.1.9)
   enzyme: cis-Δ5-dodecenoyl-[acp]:NAD+ oxidoreductase [Escherichia coli], encoded by fabI (b1288); located in cytosol
16. acetyl-CoA + a malonyl-[acp] + H+ => an acetoacetyl-[acp] + coenzyme A + CO2 (EC 2.3.1.180)
   enzyme: acetoacyl-[acp] synthase [Mycobacterium tuberculosis], encoded by fas (P95029)
   enzyme: β-ketoacyl-ACP synthase [Escherichia coli], encoded by fabH (b1091); inhibited by thiolactomycin, an acyl-[acyl-carrier protein] (competitive), an acyl-[acyl-carrier protein]; located in cytosol
   enzyme: β-ketoacyl-[acyl-carrier-protein] synthase [Pseudomonas aeruginosa], encoded by fabY (PA5174)
   enzyme: beta-ketoacyl-ACP synthase [Pisum sativum], encoded by KAS III
   follows step 9, 6

Genes (45): fabG, rhlG, OAR1, AT1G24360, fabA, fabZ, HTD2, fabI, ETR1, fabL, fabV, fabK, enrA1, fabB, fabF, KASI, fabH, ACCD, CAC3, ACC2, accD6, accA3, accD, accA, ACC1, accB, accC, pccB, Msed_1375, Msed_0148, Msed_0147, CEM1, OXSM, MCAT, MCT1, fabD, mmpC, Fab D, fas, fabN, fabX, fabM, fabO, fabY, KAS III

This is the pathway superpathway of fatty acid biosynthesis I (E. coli)

Identifier: PWY0-881
Pathway class: Fatty Acid Biosynthesis
Sub-pathways: fatty acid elongation -- saturated; superpathway of fatty acid biosynthesis initiation; (5Z)-dodecenoate biosynthesis I
Expected taxonomic range: Bacteria
Key reactions: (2E)-dec-2-enoyl-[acp] isomerase; (3R)-3-hydroxydecanoyl-[acyl-carrier protein] dehydratase; beta-ketoacyl-ACP synthase; beta-ketoacyl-ACP synthase
